gba-2, Protein GBA-2 (Caenorhabditis elegans)

Lipid-related gene in the LIPID MAPS Proteome Database (LMP008060). Gene ID 183155. UniProt O16581.

Synonyms: CELE_C33C12.8
EC Number: 3.2.1.45
Catalytic Activity: D-glucosyl-N-acylsphingosine + H(2)O = D- glucose + N-acylsphingosine.
Pathway: Lipid metabolism; sphingolipid metabolism.
Similarity: Belongs to the glycosyl hydrolase 30 family
Similarity: Belongs to the glycosyl hydrolase 30 family. {ECO:0000305}.
KEGG pathways: Lysosome; Metabolic pathways; Other glycan degradation; Sphingolipid metabolism
GO function: glucosylceramidase activity (IEA)
GO process: carbohydrate metabolic process (IEA); sphingolipid metabolic process (IEA)
Domains: Glycoside hydrolase superfamily; Glycoside hydrolase, catalytic domain; Glycoside hydrolase, family 30; Glycosyl hydrolase, family 13, all-beta